CellML model: Modeling the interactions between osteoblast and osteoclast activities in bone remodeling

Publication: PMID 15234198

This CellML model represents an extension of the core modelsuch that the receptor activator of NF-kB ligand (RANKL) is being added at a constant rate from day 20 and osteoprotegerin (OPG) is subsequently added 60 days later, also at a constant rate. The model runs in both OpenCell and COR to recreate the published results. There is a unit inconsistency in the equation for pi_L.
ABSTRACT: We propose a mathematical model explaining the interactions between osteoblasts and osteoclasts, two cell types specialized in the maintenance of the bone integrity. Bone is a dynamic, living tissue whose structure and shape continuously evolves during life. It has the ability to change architecture by removal of old bone and replacement with newly formed bone in a localized process called remodeling. The model described here is based on the idea that the relative proportions of immature and mature osteoblasts control the degree of osteoclastic activity. In addition, osteoclasts control osteoblasts differentially depending on their stage of differentiation. Despite the tremendous complexity of the bone regulatory system and its fragmentary understanding, we obtain surprisingly good correlations between the model simulations and the experimental observations extracted from the literature. The model results corroborate all behaviors of the bone remodeling system that we have simulated, including the tight coupling between osteoblasts and osteoclasts, the catabolic effect induced by continuous administration of PTH, the catabolic action of RANKL, as well as its reversal by soluble antagonist OPG. The model is also able to simulate metabolic bone diseases such as estrogen deficiency, vitamin D deficiency, senescence and glucocorticoid excess. Conversely, possible routes for therapeutic interventions are tested and evaluated. Our model confirms that anti-resorptive therapies are unable to partially restore bone loss, whereas bone formation therapies yield better results. The model enables us to determine and evaluate potential therapies based on their efficacy. In particular, the model predicts that combinations of anti-resorptive and anabolic therapies provide significant benefits compared with monotherapy, especially for certain type of skeletal disease. Finally, the model clearly indicates that increasing the size of the pool of preosteoblasts is an essential ingredient for the therapeutic manipulation of bone formation. This model was conceived as the first step in a bone turnover modeling platform. These initial modeling results are extremely encouraging and lead us to proceed with additional explorations into bone turnover and skeletal remodeling.
The original paper reference is cited below:
Modeling the interactions between osteoblast and osteoclast activities in bone remodeling, Vincent Lemaire, Frank L. Tobin, Larry D. Greller, Carolyn R. Cho, and Larry J. Suva, 2004,Journal of Theoretical Biology, 229, 293-309. PubMed ID: 15234198

Component R
  values: R = 0 picomolar
  d(R)/dtime = DR * pi_C - DB / pi_C * R
Component B
  values: B = 0 picomolar
  d(B)/dtime = DB / pi_C * R - kB * B
Component C
  values: C = 0 picomolar
  d(C)/dtime = DC * pi_L - DA * pi_C * C
Component pi_L
  values: k1 = 0.01 second order rate constant, k2 = 10 first order rate constant, k3 = 0.00058 second order rate constant, k4 = 0.017 first order rate constant, K = 10 picomolar, ko = 0.35 first order rate constant, rL = 1000 flux, KOP = 200000 picomole day picomole cells, KLP = 3e+06 picomole picomole cells
  pi_L = k3 / k4 * KLP * pi_P * B / (1 + k3 * K / k4 + k1 / (k2 * ko) * (KOP / pi_P * R + Io)) * (1 + IL / rL)
  Io = {90000 if time >= 80; otherwise 0}
  IL = {10000 if time >= 20; otherwise 0}
Component model_parameters
  values: DA = 0.7 first order rate constant, DC = 0.0021 flux, DR = 0.0007 flux, kB = 0.189 first order rate constant, f0 = 0.05, dB = 0.7 first order rate constant, IP = 0 flux, kP = 86 first order rate constant, C_s = 0.005 picomolar, SP = 250 flux, k5 = 0.02 second order rate constant, k6 = 3 first order rate constant
  DB = f0 * dB
  pi_C = (C + f0 * C_s) / (C + C_s)
  pi_P = (P + P_0) / (P + P_s)
  P = IP / kP
  P_0 = SP / kP
  P_s = k6 / k5